Pathway figure: Flow diagram of the comoRsoftware
Paper: comoR: a software for disease comorbidity risk assessment. Mohammad Ali Moni, et al. J Clin Bioinforma. 2014;4:8-8. PMC4081507, F1

Caption: Flow diagram of the comoRsoftware. Step 1: comoR takes as input preliminary diagnosis data of a patient. Step 2: It preprocesses and updates required databases, performs statistical computation (hypergeometric and semantic similarity tests), and calculates relative risks and ϕ-correlation (Pearsons correlation for binary variables) between diseases. Step 3: Comorbidity scores and disease network are provided as a result to the user. Step 4: Causal inference graphical models with the R package pcalg. Step 5: Visualisation of the comorbidity map and survival probability of patient considering comorbidity4. This map could be extended to incorporate diet and exercise as in []. Symbols D, g, P and DOID are used to indicate disease, gene, pathway and disease ontology id respectively.
